DUMP biosynthesis in Campylobacter concisus (strain 13826)

Class: Pyrimidine metabolism

Sub-pathway: dUMP from dCTP (dUTP route)
Step 1 of 2: dCTP deaminase, gene dcd (Ccon26_18010), UniProt A7ZFS7, EC 3.5.4.13
  dCTP + H2O + H(+) = dUTP + NH4(+) [RHEA:22680]
  Function: Catalyzes the deamination of dCTP to dUTP.
  Evidence for the pathway: by sequence model
